MNXR118498: succinate--hydroxymethylglutarate CoA-transferase

Reaction: (3S)-3-hydroxy-3-methylglutaryl-CoA (MNXM1104235) + malonate (MNXM730881) = malonyl-CoA (MNXM1106093) + 3-hydroxy-3-methylglutarate (MNXM731593)
Mass and charge balanced.
EC numbers: 2.8.3.13 (succinate--hydroxymethylglutarate CoA-transferase)

The same reaction in each source database:
- MetaCyc RXN-14051: malonyl-CoA + 3-hydroxy-3-methylglutarate => malonate + (S)-3-hydroxy-3-methylglutaryl-CoA
- Rhea 24948: 3-hydroxy-3-methylglutarate + malonyl-CoA = (3S)-3-hydroxy-3-methylglutaryl-CoA + malonate
- ModelSEED rxn45568: Malonyl-CoA + Meglutol = HMG-CoA + Malonate
